Expression of CBFs regulated by light quality, the circadian clock, and photoperiod
Cold acclimation by the CBF–COR pathway in a changing climate: Lessons from Arabidopsis thaliana. Yukun Liu, et al. Plant Cell Rep. 2019;38(5):511-519. PMC6488690, F2

Expression of CBFs regulated by light quality, the circadian clock, and photoperiod. Under warm daytime, a decrease in the R/FR ratio leads to increased CBF expression under long-day or short-day conditions. CCA1 and LHY directly bind to CBF promoters to positively regulate CBF expression in the early morning. PhyB and the activity of PIF4/7 repress CBF expression by directly binding to the promoter region, whereas PIF3 is degraded by EBF1/2. During warm night, CBF expression is inhibited by PRRs and PIF3/4/7. Under short-day conditions, cold stress can occur during the day or night. ICE1 can be activated to induce CBF expression. CAMTA3 and CAMTA5 regulate the expression of CBF1 and CBF2 in response to a rapid temperature decrease. PIF3 represses CBF expression under cold conditions during day and night to balance CBF expression. The expression of CBF is also regulated by chloroplast signals and hormones. CAMTAs calmodulin-binding transcription activators, CBF C-repeat binding factor; CCA1, circadian clock-associated 1, ICE1 inducer of CBF expression 1, LHY late elongated hypocoty l, PIF phytochrome-interacting factor, PRRs pseudo-response regulators, R/FR red to far-red ratio

Text mining of the figure suggests these Homo sapiens genes: CCR1, ICE1
